An enzyme

## Reaction
CDP-diacylglycerol + choline = CMP + phosphatidylcholine

## Reactions in KEGG
CDP-diacylglycerol + Choline <=> CMP + Phosphatidylcholine (R05794)

## Substrates
CDP-diacylglycerol; choline

## Products
CMP; phosphatidylcholine

## Pathways
Glycerophospholipid metabolism (map00564)
Biosynthesis of secondary metabolites (map01110)

Name of this enzyme: phosphatidylcholine synthase
EC 2.7.8.24
Class: Transferases > Transferring phosphorus-containing groups > Transferases for other substituted phosphate groups
Systematic name: CDP-diacylglycerol:choline O-phosphatidyltransferase
Also called: CDP-diglyceride-choline O-phosphatidyltransferase

## Comment
Requires divalent cations, with Mn2+ being more effective than Mg2+.

## Orthologs
phosphatidylcholine synthase (pcs, K01004)

## History
EC 2.7.8.24 created 2001

## References
de Rudder KE et al. Plant-exuded choline is used for rhizobial membrane lipid biosynthesis by phosphatidylcholine synthase. J Biol Chem 274:20011-6 (1999) PMID:10391951
Sohlenkamp C et al. Cloning and characterization of the gene for phosphatidylcholine synthase. J Biol Chem 275:18919-25 (2000) PMID:10858449
